Pathway figure: An Ancient Pathway Combining Carbon Dioxide Fixation with the Generation and Utilization of a Sodium Ion Gradient for ATP Synthesis
Paper: An Ancient Pathway Combining Carbon Dioxide Fixation with the Generation and Utilization of a Sodium Ion Gradient for ATP Synthesis. Anja Poehlein, et al. PLoS One. 2012;7(3):e33439. PMC3315566, F5

Caption: The amount of ions translocated by the Rnf complex and the Na+ F1FO ATP synthase are not exactly known. For sake of clarity, a Na+/e− stochiometry of 1∶1 is assumed (based on a ΔGO′ value of −37 kJ/mol; E0′ Fd2−/Fdox = −500 mV; E0′ NADH+H+/NAD+ = −320 mV; and ΔuNa+ (electrochemical Na+ potential across the cytoplasmic membrane) = −320 mV). For the ATP synthase, a Na+/ATP stoichiometry of 4 is assumed. The redox potentials (E0′) are: CO2/formate = −430 mV, methenyl-THF/methylene-THF = −300 mV, methylene-THF/methyl-THF = −200 mV, CO2/CO = −520 mV.
